A compound

## Properties
* Formula: C30H48O2
* Exact mass: 440.3654
* Mol weight: 440.70

This compound is Soyasapogenol C.
KEGG compound C17422
Also called: Sapogenol C

## Cross-references
* CAS: 595-14-2
* PubChem: 96023772
* NIKKAJI: J16.225F
